MNXR135580: reaction in the MetaNetX namespace

Reaction: H2 (MNXM1108018) + Hydroxyspirilloxanthin (MNXM5789) = Rhodovibrin (MNXM5919)
Mass and charge balanced.
Compounds:
- H2 (MNXM1108018; chebi:18276), H2, charge 0, SMILES [H][H]
- Hydroxyspirilloxanthin (MNXM5789; chebi:80150), C41H58O2, charge 0, SMILES COC(C)(C)C/C=C/C(C)=C/C=C/C(C)=C/C=C/C(C)=C/C=C/C=C(C)/C=C/C=C(C)/C=C/C=C(C)/C=C/CC(C)(C)O
- Rhodovibrin (MNXM5919; chebi:80149), C41H60O2, charge 0, SMILES COC(C)(C)C/C=C/C(C)=C/C=C/C(C)=C/C=C/C(C)=C/C=C/C=C(C)/C=C/C=C(C)/C=C/C=C(\C)CCCC(C)(C)O
EC numbers: 1.14.99.-

The same reaction in each source database:
- ModelSEED rxn07354: Rhodovibrin = H2 + Hydroxyspirilloxanthin
